PSMC3: pathway-derived functional interactions
Reactome functional interaction network. Organism: Homo sapiens.

- PSMC3 acts on [catalysis] AMER1, ANAPC1, ANAPC10, ANAPC11, ANAPC15, ANAPC16, ANAPC2, ANAPC4, ANAPC5, ANAPC7, APC, APOBEC3G, AURKA, AURKB, AXIN1, AXIN2, BIRC2, BIRC3, BTRC, BUB1B, BUB3, CCDC22, CCND1, CCNE1, CCNE2, CD4, CD40, CD40LG, CDC16, CDC20, CDC23, CDC25A, CDC26, CDC27, CDC6, CDK1, CDK2, CDKN1A, CDKN1B, CFTR, CKS1B, COMMD1, COP1, CRY1, CRY2, CSNK1A1, CTNNB1, CUL1, CUL2, CUL3, CUL5, DVL1, DVL2, DVL3, EGLN1, EGLN3, ELOB, ELOC, EPAS1, FBXL7, FBXO5, FZR1, GLI1, GLI2, GLI3, GMNN, GSK3B, GTSE1, HECW1, HIF1A, HIF3A, HIVEP3, HNRNPD, ITCH, KLHL12, LIMD1, LTA, LTB, LTBR, MAD2L1, MAP3K14, MAPK6, NF1, NFE2L2, NFKB1, NFKB2, NFKBIA, NFKBIB, NFKBIE, NOTCH4, NUMB, OAZ1, OAZ2, OAZ3, ODC1, ORC1, PAK2, PER1, PER2, PLK1, PRICKLE1, PTEN, PTTG1, RB1, RBX1, REL, RELA, RELB, RNF146, ROBO3, RPS27A, RUNX2, RUNX3, SHH, SKP1, SKP2, SMURF2, SPOP, SPRED1, SUFU, TNF, TNFRSF11A, TNFRSF12A, TNFRSF13C, TNFRSF1B, TNFSF11, TNFSF12, TNFSF13B, TNFSF14, TNKS, TNKS2, TP53, TP73, TRAF2, TRAF3, UBA52, UBB, UBC, UBE2C, UBE2D1, UBE2E1, UBE2S, UBXN7, VHL, WWP1, ZSWIM8.
- PSMC3 is functionally linked, without direction, to [same complex, shared input] ADRM1, NEDD8, NUB1, PAAF1, PSMA1, PSMA2, PSMA3, PSMA4, PSMA5, PSMA6, PSMA7, PSMA8, PSMB1, PSMB2, PSMB3, PSMB4, PSMB5, PSMB6, PSMB7, PSMC1, PSMC2, PSMC4, PSMC5, PSMC6, PSMD1, PSMD10, PSMD11, PSMD12, PSMD13, PSMD14, PSMD2, PSMD3, PSMD4, PSMD5, PSMD6, PSMD7, PSMD8, PSMD9, PSME4, RIPPLY2, SEM1, TBX6, UBD, UCHL5, USP14.